Pathway: dUMP biosynthesis
Organism: Thermobifida fusca (strain YX)

Class: Pyrimidine metabolism

Sub-pathway: dUMP from dCTP
Step 1 of 1: dCTP deaminase, dUMP-forming, gene dcd (Tfu_2932), UniProt Q47KQ7, EC 3.5.4.30
  dCTP + 2 H2O = dUMP + NH4(+) + diphosphate [RHEA:19205]
  Function: Bifunctional enzyme that catalyzes both the deamination of dCTP to dUTP and the hydrolysis of dUTP to dUMP without releasing the toxic dUTP intermediate.
  Evidence for the pathway: by sequence model

Sub-pathway: dUMP from dCTP (dUTP route)
Step 2 of 2: Deoxyuridine 5'-triphosphate nucleotidohydrolase, gene dut (Tfu_1935), UniProt Q47NK1, EC 3.6.1.23
  dUTP + H2O = dUMP + diphosphate + H(+) [RHEA:10248]
  Cofactors: Mg(2+)
  Function: This enzyme is involved in nucleotide metabolism: it produces dUMP, the immediate precursor of thymidine nucleotides and it decreases the intracellular concentration of dUTP so that uracil cannot be incorporated into DNA.
  Evidence for the pathway: by sequence model
